Curated chemical-gene interactions, Comparative Toxicogenomics Database
Organism: organism not stated

Interactions in context:
- the compound binds to and results in increased activity of DRD2 protein (PMID 10217549, 16163523)
- the compound binds to and results in increased activity of DRD3 protein (PMID 10217549, 10379793, 11325394)

Compound: 7-hydroxy-2-N,N-dipropylaminotetralin (MeSH C031349)
